Glycan: (Gal)3 (GalNAc)1 (GlcNAc)1 (LFuc)1
KEGG glycan G06225

## Properties
- Mass: 1057
- Composition: (Gal)3 (GalNAc)1 (GlcNAc)1 (LFuc)1

## Classification
- Glycan epitopes [br08111.html]

## Cross-references
- CCSD
- GlyTouCan: G76997PL
- JCGGDB: JCGG-STR012278
